Reaction: (R)-dihomocitrate = cis-(homo)2aconitate + H2O
Mass and charge balanced.
Compounds:
- (R)-dihomocitrate (MNXM1369581; chebi:72697), C8H9O7, charge -3, SMILES O=C([O-])CCC[C@@](O)(CC(=O)[O-])C(=O)[O-]
- cis-(homo)2aconitate (MNXM5672; chebi:72710), C8H7O6, charge -3, SMILES O=C([O-])/C=C(/CCCC(=O)[O-])C(=O)[O-]
- H2O (WATER; mnx:WATER), H2O, charge 0, SMILES [H]O[H]

The same reaction in each source database:
- KEGG: (R)-(Homo)2-citrate <=> cis-(Homo)2-aconitate + H2O
- ModelSEED: (R)-(homo)2citrate = H2O + cis-(homo)2aconitate

Names: (R)-(homo)2-citrate hydro-lyase; R212-RXN.c; (R)-(homo)2citrate dehydratase; methanogen homoaconitase
EC numbers: 4.2.1.114 (methanogen homoaconitase)
Source identifiers: KEGG R10392, ModelSEED rxn10595
MetaNetX MNXR195567
